UDP-alpha-D-xylose:pelargonidin-3-O-beta-D-glucoside 2'''-O-xylosyltransferase
KEGG reaction R10290

Equation:
Pelargonidin 3-O-glucoside + UDP-D-xylose <=> Pelargonidin 3-O-beta-D-sambubioside + UDP

Compounds:
  UDP (C00015, C9H14N2O12P2)
  UDP-D-xylose (C00190, C14H22N2O16P2)
  Pelargonidin 3-O-glucoside (C12137, C21H21O10)
  Pelargonidin 3-O-beta-D-sambubioside (C20489, C26H29O14)

Substrate-product pairs:
  UDP / UDP-D-xylose (RC00005)
  Pelargonidin 3-O-glucoside / Pelargonidin 3-O-beta-D-sambubioside (RC00049)

Pathways:
  Anthocyanin biosynthesis (map00942)

Enzymes:
  anthocyanidin 3-O-glucoside 2'''-O-xylosyltransferase (EC 2.4.2.51)

Orthologs:
  anthocyanidin 3-O-glucoside 2'''-O-xylosyltransferase (UGT79B1, K17193): Arabidopsis UF3GT
